MNXR168126: reaction in the MetaNetX namespace

Reaction: (11Z)-eicosenoyl-CoA (MNXM1103876) + AH2 (MNXM1105763) + O2 (MNXM735438) = (8Z,11Z)-eicosadienoyl-CoA (MNXM1371775) + A (MNXM35) + 2 H2O (WATER)
Not balanced or not checked.
Compounds:
- (11Z)-eicosenoyl-CoA (MNXM1103876; chebi:74069), C41H68N7O17P3S, charge -4, SMILES CCCCCCCC/C=C\CCCCCCCCCC(=O)SCCNC(=O)CCNC(=O)[C@H](O)C(C)(C)COP(=O)([O-])OP(=O)([O-])OC[C@H]1O[C@@H](N2C=NC3=C2N=CN=C3N)[C@H](O)[C@@H]1OP(=O)([O-])[O-]
- AH2 (MNXM1105763; chebi:17499), H4*, charge 0, SMILES [H][*]([H])([H])[H]
- O2 (MNXM735438; chebi:15379), O2, charge 0, SMILES O=O
- (8Z,11Z)-eicosadienoyl-CoA (MNXM1371775; chebi:78670), C41H66N7O17P3S, charge -4, SMILES CCCCCCCC/C=C\C/C=C\CCCCCCC(=O)SCCNC(=O)CCNC(=O)[C@H](O)C(C)(C)COP(=O)([O-])OP(=O)([O-])OC[C@H]1O[C@@H](N2C=NC3=C2N=CN=C3N)[C@H](O)[C@@H]1OP(=O)([O-])[O-]
- A (MNXM35; chebi:13193), H4*, charge 0, SMILES [H][*]([H])([H])[H]
- H2O (WATER; mnx:WATER), H2O, charge 0, SMILES [H]O[H]

The same reaction in each source database:
- Rhea 42172: (11Z)-eicosenoyl-CoA + AH2 + O2 = (8Z,11Z)-eicosadienoyl-CoA + A + 2 H2O
